Data on one enzyme class from the literature (BRENDA) (part 6 of 14)

Cofactors (continued):
- NADPH; further papers [Yeung 2007, Siddens 2008, Yanni 2008, Zhang 2007, Phillips 2008, Francois 2009, Krueger 2009, Lickteig 2009, Hai 2009, Gao 2009, Henderson 2008, Aktas 2009, Lee 2009, Castrignano 2010, Capolongo 2010, Rioz-Martinez 2011, Celius 2010, Catucci 2017, Huijbers 2014, Siddens 2014, Ameria 2015, Saraav 2017, Phillips 2007b, Uehara 2015, Fennema 2016]
- NADPH; further papers [Tanino 2017, Scott 2017, Taniguchi-Takizawa 2015, Phillips 2017, Kong 2016, Fu 2017, El-Serafi 2017, Bortolussi 2021, Catucci 2018, Inoue 2021, Cheropkina 2021, Chen 2019, Veeravalli 2020, Hu 2018, Shimizu 2021, Taniguchi-Takizawa 2021, Catucci 2019, Loncar 2019, Matsumoto 2021]
- NADPH (NADP+ binding domain); Oryctolagus cuniculus, Rattus norvegicus [Guan 1991, Lattard 2001]
- NADPH (binding site structure containing a GXGXXG motif, overview); Homo sapiens [Phillips 2007a]
- NADPH (binding site structure containing an GXGXXG motif, overview); Homo sapiens [Phillips 2007a]
- NADPH (binding structure); Mus musculus, Homo sapiens, Sus scrofa, Oryctolagus cuniculus [Krueger 2005]
- NADPH (binding structure, the adjacent ribose of NADP+ is an integral part of the catalytic site being actively engaged in the stabilization of the oxygenating intermediate, overview); Methylophaga aminisulfidivorans [Alfieri 2008]
- NADPH (consensus binding sequence is Gly-Leu-Gly-Asn-Ser-Gly); Rattus norvegicus [Novick 2008]
- NADPH (dependent on, the active FMO exists in the cell as a complex with a reduced form of the prosthetic group and NADPH cofactor, binding structure, overview); Schizosaccharomyces pombe [Eswaramoorthy 2006]
- NADPH (hFMO3 is reduced by its physiological electron donor NADPH. During the enzyme catalytic cycle, NADPH is consumed, then the reduced enzyme binds molecular oxygen to form a C4ahydroperoxy intermediate of the flavin responsible for the oxygenation of the substrate with the concomitant release of a water molecule. During these steps NADP+ remains bound in the active site leaving only when the catalytic cycle is completed. Heat-induced changes in the secondary structure in the presence and absence of NADP+, overview); Homo sapiens [Kim 2020]
- NADPH (required); Bacteroides fragilis [Moore 2005]
- NADPH (required for activity); Homo sapiens, Mus musculus, Rattus norvegicus [Henderson 2008, Lang 1998, Fedejko-Kap 2011]
- NADPH (the enzyme accepts both NADPH and NADH as cofactor); Rhodococcus jostii [Huang 2017]
- NADPH (whereas NADPH is the more effective cofactor at pH 8.5, the cofactors are equally effective at pH 7.4); Homo sapiens [Veeravalli 2020]

Metals and ions:
- Mg2+; Homo sapiens [Yanni 2008]
- Mg2+ (required); Bacteroides fragilis [Moore 2005]
- MgCl2 (activates activity of mutant N413K by 18%); Homo sapiens [Krueger 2009]
- NaCl (the enzyme is optimally active at 250 mM NaCl, with an activity increase of more than 25% compared to the enzyme in the absence of NaCl); Methylophaga sp. [Loncar 2019]

Activators (+):
- FMO is not induced by xenobiotics; Homo sapiens [Krueger 2005]
- FMO is not induced or readily inhibited by drugs in general in contrast to cytochrome P450 monooxygenases; Homo sapiens [Cashman 2005]
- FMO1 expression is increased in the myocardial tissue of patients with atrial fibrillation; Homo sapiens [Phillips 2008]
- the ERalpha receptor upregulates enzyme expression, hyperforin induces the enzyme; Homo sapiens [Phillips 2007a]
- 2-mercaptoethanolamine (1 mM); Rattus norvegicus [Sumizu 1962]
- cholate (29% activation at 0.5% concentration); Ovis aries [Demirdoegen 2005]
- cholate (activates activity of mutant N413K by 23%); Homo sapiens [Krueger 2009]
- cysteine (1 mM); Rattus norvegicus [Sumizu 1962]
- Emulgen 913 (350% activation at 0.2%, 47% activation at 1.0% concentration); Ovis aries [Demirdoegen 2005]
- Guanidines (stimulate NADPH- and O2-dependent oxidation of tertiary amines and sulfur-containing substrates with alkyl side-chains of less than 5 carbons); Sus scrofa [Ziegler 1978]
- Lipophilic primary alkylamines (stimulate NADPH- and O2-dependent oxidation of tertiary amines and sulfur-containing substrates with alkyl side-chain of less than 5 carbons); Sus scrofa [Ziegler 1978]
- n-decyl-beta-D-maltoside (1%, activates at pH 7.5-8.5, inhibits at pH 9.5, mutant and wild-type enzymes); Oryctolagus cuniculus [Krueger 2006a]
- n-dodecyl-beta-D-maltoside (1%, activates at pH 7.5-8.5, inhibits at pH 9.5, mutant and wild-type enzymes); Oryctolagus cuniculus [Krueger 2006a]
- n-dodecyl-N,N-dimethylamine-n-oxide (1%, activates at pH 7.5-8.5, inhibits at pH 9.5, mutant and wild-type enzymes); Oryctolagus cuniculus [Krueger 2006a]
- n-nonyl-beta-D-glucoside (1%, activates at pH 7.5-8.5, inhibits at pH 9.5, mutant and wild-type enzymes); Oryctolagus cuniculus [Krueger 2006a]
- n-octyl-beta-D-glucoside (1%, activates at pH 7.5-8.5, inhibits at pH 9.5, mutant and wild-type enzymes); Oryctolagus cuniculus [Krueger 2006a]
- n-octyl-beta-D-thioglucoside (1%, activates at pH 7.5-8.5, inhibits at pH 9.5, mutant and wild-type enzymes); Oryctolagus cuniculus [Krueger 2006a]
- n-octylamine; Sus scrofa [Tynes 1985b, Poulsen 1979b]
- n-octylamine (1 mM, 2fold stimulation); Rattus norvegicus [Tsutsumi 2004]
- n-octylamine (3 mM, enhances activity by 51%); Rattus norvegicus [Chiba 1995]
- n-octylamine (activates); Mus musculus [Di Monte 1991]
- n-octylamine (allosteric activation of pig liver and mouse lung enzymes, not mouse, rabbit or rat liver enzymes); Mus musculus, Rattus norvegicus, Oryctolagus cuniculus [Tynes 1985b]
- n-octylamine (stimulation of tert-amine oxidation, not sec-amine oxidation); Sus scrofa [Ziegler 1978]
- n-octylamine (thyroid enzyme only active in presence of n-octylamine); Sus scrofa [Paterson 1983]
- tertiary amines (self-activation with alkyl side chains of 7 or more); Sus scrofa [Ziegler 1978]
- Triton X-100 (271% activation at 0.1%, 159% activation at 0.3% concentration); Ovis aries [Demirdoegen 2005]
- Triton X-100 (FMO3 enzymes show a 2fold activation of kcat/Km in the presence of Triton X-100. MBP-FMO3 also shows disassociation from a high-order oligomeric form to a monomeric status in the presence of Triton X-100); Homo sapiens [Reddy 2010]

Inhibitors (-):
- FMO is not induced or readily inhibited by drugs in general in contrast to cytochrome P450 monooxygenases; Homo sapiens [Cashman 2005]
- FMO5 is downregulated in type 2 diabetes; Homo sapiens [Phillips 2007a]
- cis9, trans11-conjugated linoleic acid reduces expression of FMO3 by 61%; Mus musculus [Rasooly 2007]
- insulin itself has no effect on FMO1 activity in non-diabetic animals; Rattus norvegicus [Borbas 2006b]
- lack of inhibition of S-oxygenation of ethionamide by SKF-525A; Mus musculus [Henderson 2008]
- no inhibition of S-oxygenation of ethionamide by SKF-525A; Homo sapiens [Henderson 2008]
- not inhibited by methanol; Canis lupus familiaris, Homo sapiens, Macaca fascicularis, Rattus norvegicus [Taniguchi-Takizawa 2015]
- not: piperonyl butoxide; Scophthalmus maximus [Peters 1995]
- the FMO1 gene is downregulated in the spinal cord of patients with the neurodegenerative disease amyotrophic lateral sclerosis; Homo sapiens [Phillips 2008]
- the lung isozyme is resistant to detergent inhibition; Oryctolagus cuniculus [Krueger 2005]
- (E)-2-[2-(4-(dimethylamino)phenyl)vinyl]benzoic acid (i.e. DS2CO, 2 mM, mechanism); Sus scrofa [Clement 1996]
- (E)-3-[2-(4-(dimethylamino)phenyl)vinyl]benzoic acid (2 mM, 80-90% inhibition, mechansim; i.e. DS3CO); Sus scrofa [Clement 1996]
- 1-aminobenzotriazole; Homo sapiens [Kousba 2007]
- 1-aminobenzotriazole (about 20% inhibition at 2 mM); Canis lupus familiaris, Homo sapiens, Macaca fascicularis, Rattus norvegicus [Taniguchi-Takizawa 2015]
- 2-diethylaminoethyl-2,2-diphenylpentanoate (SKF-525A, inhibition of dealkylation); Sus scrofa [Ziegler 1966]
- 3,3'-diindolylmethane (competitive inhibition of FMO3); Homo sapiens [Mitchell 2008]
- alpha-naphthoflavone; Homo sapiens [Reid 2004]
- alpha-naphthylthiourea (0.5 mM, 59.2% inhibition); Rattus norvegicus [Chiba 1995]
- ammonium sulfate (10 mM); Rattus norvegicus [Sumizu 1962]
- anionic detergents; Sus scrofa [Ziegler 1978]
- Benzydamine (i.e. 3-(1-benzyl-1H-indazol-3-yloxy)-N,N-dimethylpropan-1-amine, 47% inhibition at 1 mM); Homo sapiens [Catucci 2017]
- chlorpromazine (competitive inhibition of methimazole oxidation at high concentrations); Ovis aries [Demirdoegen 2005]
- chlorpromazine (competitively inhibits oxygenation of methimazole by FMO); Bos taurus [Aktas 2009]
- clomiphene (i.e. 2-[4-[2-chloro-1,2-diphenylethenyl]phenoxy]-N,N-diethylethanamine, 60% inhibition at 0.05 mM); Homo sapiens [Catucci 2017]
- CO (inhibition of dealkylation); Sus scrofa [Ziegler 1966]
- Cu2+ (the enzyme is strongly inhibited by 1 mM Cu2+); Corynebacterium glutamicum [Ameria 2015]
- Deprenyl (strong, oxidative activity toward 1-methyl-4-phenyl-1,2,3,6-tetrahydropyridine, MPTP); Sus scrofa [Wu 1995]
- dimethyl sulfoxide (about 50% inhibition at 0.5 % (v/v)); Canis lupus familiaris, Homo sapiens, Macaca fascicularis, Rattus norvegicus [Taniguchi-Takizawa 2015]
- fatty acids; Sus scrofa [Ziegler 1978]
- HgCl2 (IC50: 4.7 mM, liver microsomes); Ovis aries [Demirdoegen 2005]
- imipramine (a FMO1-specific inhibitor, selectively inhibits N,N-dimethylamphetamine N-oxidation); Homo sapiens [Lee 2009]
- imipramine (competitive inhibition of methimazole oxidation at high concentrations); Ovis aries [Demirdoegen 2005]
- imipramine (competitively inhibits oxygenation of methimazole by FMO); Bos taurus [Aktas 2009]
- indole (inhibits NADPH oxidase activity); Methylophaga aminisulfidivorans [Cho 2011]
- indole-3-carbinol (and its acid condensation products, strong); Homo sapiens [Cashman 1999]
- indole-3-carbinol (competitive inhibition of FMO3); Homo sapiens [Mitchell 2008]
- isoniazid; Mycobacterium tuberculosis [Saraav 2017]
- KCN (0.1 mM); Rattus norvegicus [Sumizu 1962]
- ketoconazole; Homo sapiens [Kousba 2007]
- Methimazole; Rattus norvegicus, Homo sapiens, Bos taurus, Oryctolagus cuniculus, Sus scrofa [Tsutsumi 2004, Reid 2004, Kousba 2007, Capolongo 2010]
- Methimazole (0.5 mM, 27.4% inhibition); Rattus norvegicus [Chiba 1995]
- Methimazole (about 90% inhibition at 0.2 mM); Canis lupus familiaris, Homo sapiens, Macaca fascicularis, Rattus norvegicus [Taniguchi-Takizawa 2015]
- Methimazole (inhibits N,N-dimethylamphetamine N-oxidation); Homo sapiens [Lee 2009]
- Methimazole (not competitive; oxidation of dimethylaniline); Squalus acanthias [Schlenk 1994]
- Methimazole (oxidation of dimethylaniline); Scophthalmus maximus [Peters 1995]
- MgCl2 (100 mM, 100% inhibition within 6 min); Cavia porcellus, Homo sapiens [Overby 1995]
- MgCl2 (IC50: 77.5 mM, liver microsomes); Ovis aries [Demirdoegen 2005]
- n-decyl-beta-D-maltoside (1%, activates at pH 7.5-8.5, inhibits at pH 9.5, mutant and wild-type enzymes); Oryctolagus cuniculus [Krueger 2006a]
- n-dodecyl-beta-D-maltoside (1%, activates at pH 7.5-8.5, inhibits at pH 9.5, mutant and wild-type enzymes); Oryctolagus cuniculus [Krueger 2006a]
- n-dodecyl-N,N-dimethylamine-n-oxide (1%, activates at pH 7.5-8.5, inhibits at pH 9.5, mutant and wild-type enzymes); Oryctolagus cuniculus [Krueger 2006a]
- n-nonyl-beta-D-glucoside (1%, activates at pH 7.5-8.5, inhibits at pH 9.5, mutant and wild-type enzymes); Oryctolagus cuniculus [Krueger 2006a]
- n-octyl-beta-D-glucoside (1%, activates at pH 7.5-8.5, inhibits at pH 9.5, mutant and wild-type enzymes); Oryctolagus cuniculus [Krueger 2006a]
- n-octyl-beta-D-thioglucoside (1%, activates at pH 7.5-8.5, inhibits at pH 9.5, mutant and wild-type enzymes); Oryctolagus cuniculus [Krueger 2006a]
- n-octylamine (IC50: 4 mM, liver microsomes); Ovis aries [Demirdoegen 2005]
- NADPH (inhibits the binding of indole and decreases indoxyl production); Methylophaga aminisulfidivorans [Cho 2011]
- NO (overproduced NO in liver causes the suppression of FMO3 activity directly via reversible S-nitrosylation. Overproduced NO may be responsible, at least in part, for the impairment of the detoxification or metabolism by FMOs of xenobiotics, which include a number of therapeutic drugs); Homo sapiens [Ryu 2004]
- Pargyline (strong, oxidative activity toward 1-methyl-4-phenyl-1,2,3,6-tetrahydropyridine, MPTP); Sus scrofa [Wu 1995]
- Phenylthiourea; Homo sapiens, Mus musculus [El-Serafi 2017]
- phosphate (10 mM); Rattus norvegicus [Sumizu 1962]
- propranolol (competitive, reaction with lidocaine or bupivacaine); Sus scrofa [Wu 2004]
- SDS; Sus scrofa [Ziegler 1978]
- selegiline (i.e. (2R)-N-methyl-1-phenyl-N-prop-2-ynylpropan-2-amine, 21% inhibition at 0.1 mM); Homo sapiens [Catucci 2017]
- sodium cholate (1%, time-dependent sensitivity, maximum 65-100% inhibition); Cavia porcellus, Homo sapiens [Overby 1995]
- stearate; Sus scrofa [Ziegler 1978]
- tamoxifen (i.e. (Z)-2-[4-(1,2-diphenylbut-1-enyl)phenoxy]-N,N-dimethylethanamine, 55% inhibition at 1 mM); Homo sapiens [Catucci 2017]
- thiobenzamide; Mus musculus [Di Monte 1991]
- thiobenzamide (0.5 mM, 68% inhibition); Rattus norvegicus [Chiba 1995]
- thiobenzamide (oxidation of dimethylaniline, competitive); Squalus acanthias [Schlenk 1994]
- Thiourea (inhibits S-oxygenation of ethionamide); Homo sapiens [Henderson 2008]
- Thiourea (inhibits S-oxygenation of ethionamide; thiourea reduces ethionamide oxygenation to ethionamide S-oxide by an average of 73.5% in liver and 76.9% in lung; thiourea reduces ethionamide oxygenation to ethionamide S-oxide by an average of 73.5% in liver and 76.9% in lung); Mus musculus [Henderson 2008]
- tozasertib (i.e. N-[4-[4-(4-methylpiperazin-1-yl)-6-[(5-methyl-1H-pyrazol-3-yl)amino]pyrimidin2yl]sulfanylphenyl]cyclopropane carboxamide, 41% inhibition at 0.1 mM); Homo sapiens [Catucci 2017]
- trans10, cis12-conjugated linoleic acid (reduces expression of FMO3 by 95%, and inhibits activity of hepatic microsomal FMO by 40% and of isozyme FMO3 activity by 67%, the compound has a strong effect on hepatic fatyy acid oxidation, overview); Mus musculus [Rasooly 2007]
- trimethylamine; Scophthalmus maximus, Bos taurus, Oryctolagus cuniculus, Sus scrofa [Peters 1995, Capolongo 2010]
- trimethylamine (1 mM, oxidation of dimethylaniline, competitive); Squalus acanthias [Schlenk 1994]
- trimethylamine (a FMO3-specific inhibitor, exhibits anegligible effect on the N,N-dimethylamphetamine N-oxide formation); Homo sapiens [Lee 2009]

Enzyme: EC 1.14.13.8: flavin-containing monooxygenase.

References:
[Ziegler 1966] Ziegler, D.M.; Pettit, F.H. Microsomal oxidases. I. The isolation and dialkylarylamine oxygenase activity of pork liver microsomes (1966), Biochemistry, 5, 2932-2938.
[Ziegler 1978] Ziegler, D.M.; Poulsen, L.L. Hepatic microsomal mixed-function amine oxidase (1978), Methods Enzymol., 52, 142-151.
[Guan 1991] Guan, S.; Falick, A.M.; Williams, D.E.; Cashman, J.R. Evidence for complex formation between rabbit lung flavin-containing monooxygenase and calreticulin (1991), Biochemistry, 30, 9892-9900.
[Tynes 1985b] Tynes, R.E.; Hodgson, E. Catalytic activity and substrate specificity of the flavin-containing monooxygenase in microsomal systems: characterization of the hepatic, pulmonary and renal enzymes of the mouse, rabbit, and rat (1985), Arch. Biochem. Biophys., 240, 77-93.
[Poulsen 1979b] Poulsen, L.L.; Hyslop, R.M.; Ziegler, D.M. S-Oxygenation of N-substituted thioureas catalyzed by the pig liver microsomal FAD-containing monooxygenase (1979), Arch. Biochem. Biophys., 198, 78-88.
[Paterson 1983] Paterson, J.R.; Hood, H.T.; Skellern, G.G. The role of porcine thyroid peroxidase and FAD-containing monooxygenase in the metabolism of 1-methyl-2-thioimidazole (methimazole) (1983), Biochem. Biophys. Res. Commun., 116, 449-455.
[Wu 1995] Wu, R.F.; Ichikawa, Y. An essential lysyl residue (Lys208) in the substrate-binding site of porcine FAD-containing monooxygenase (1995), Eur. J. Biochem., 229, 749-753.
[Schlenk 1994] Schlenk, D.; Li-Schlenk, R. Characterization of liver flavin-containing monooxygenase of the dogfish shark (Squalus acanthias) and partial purification of liver flavin-containing monooxygenase of the silky shark (Carcharhinus falciformis) (1994), Comp. Biochem. Physiol. B, 109, 655-664.
[Cashman 1999] Cashman, J.R.; Xiong, Y.; Lin, J.; Verhagen, H.; van Poppel, G.; van Bladeren, P.J.; Larsen-Su, S.; Williams, D. In vitro and in vivo inhibition of human flavin-containing monooxygenase form 3 (FMO3) in the presence of dietary indoles (1999), Biochem. Pharmacol., 58, 1047-1055.
[Overby 1995] Overby, L.H.; Buckpitt, A.R.; Lawton, M.P.; Atta-Asafo-Adjei, E.; Schulze, J.; Philpot, R.M. Characterization of flavin-containing monooxygenase 5 (FMO5) cloned from human and guinea pig: evidence that the unique catalytic properties of FMO5 are not confined to the rabbit ortholog (1995), Arch. Biochem. Biophys., 317, 275-284.
[Clement 1996] Clement, B.; Weide, M.; Ziegler, D.M. Inhibition of purified and membrane-bound flavin-containing monooxygenase 1 by (N,N-dimethylamino)stilbene carboxylates (1996), Chem. Res. Toxicol., 9, 599-604.
[Peters 1995] Peters, L.D.; Livingstone, D.R.; Shenin-Johnson, S.; Hines, R.N.; Schlenk, D. Characterization of hepatic flavin monooxygenase from the marine teleost turbot (Scophthalmus maximus L.) (1995), Xenobiotica, 25, 121-131.
[Lattard 2001] Lattard, V.; Buronfosse, T.; Lachuer, J.; Longin-Sauvageon, C.; Moulin, C.; Benoit, E. Cloning, sequencing, tissue distribution, and heterologous expression of rat flavin-containing monooxygenase 3 (2001), Arch. Biochem. Biophys., 391, 30-40.
[Sumizu 1962] Sumizu, K. Oxidation of hypotaurine in rat liver (1962), Biochim. Biophys. Acta, 63, 210 - 212.
[Chiba 1995] Chiba, K.; Kobayashi, K.; Itoh, K.; Itoh, S.; Chiba, T.; Ishizaki, T.; Kamataki, T. N-oxygenation of 1-methyl-4-phenyl-1,2,3,6-tetrahydropyridine by the rat liver flavin-containing monooxygenase expressed in yeast cells (1995), Eur. J. Pharmacol., 293, 97-100.
[Di Monte 1991] Di Monte, D.A.; Wu, E.Y.; Irwin, I.; Delanney, L.E.; Langston, J.W. Biotransformation of 1-methyl-4-phenyl-1,2,3,6-tetrahydropyridine in primary cultures of mouse astrocytes (1991), J. Pharmacol. Exp. Ther., 258, 594-600.
[Tsutsumi 2004] Tsutsumi, H.; Katagi, M.; Nishikawa, M.; Tsuchihashi, H.; Kasuya, F.; Igarashi, K. In vitro confirmation of selegiline N-oxidation by flavin-containing monooxygenase in rat microsome using LC-ESI MS (2004), Biol. Pharm. Bull., 27, 1572-1575.
[Reid 2004] Reid, J.M.; Walker, D.L.; Miller, J.K.; Benson, L.M.; Tomlinson, A.J.; Naylor, S.; Blajeski, A.L.; LoRusso, P.M.; Ames, M.M. The metabolism of pyrazoloacridine (NSC 366140) by cytochromes P450 and flavin monooxygenase in human liver microsomes (2004), Clin. Cancer Res., 10, 1471-1480.
[Wu 2004] Wu, R.F.; Liao, C.X.; Tomita, S.; Ichikawa, Y.; Terada, L.S. Porcine FAD-containing monooxygenase metabolizes lidocaine, bupivacaine and propranolol in vitro (2004), Life Sci., 75, 1011-1019.
[Ryu 2004] Ryu, S.D.; Yi, H.G.; Cha, Y.N.; Kang, J.H.; Kang, J.S.; Jeon, Y.C.; Park, H.K.; Yu, T.M.; Lee, J.N.; Park, C.S. Flavin-containing monooxygenase activity can be inhibited by nitric oxide-mediated S-nitrosylation (2004), Life Sci., 75, 2559-2572.
[Krueger 2006a] Krueger, S.K.; Siddens, L.K.; Henderson, M.C.; VanDyke, J.E.; Karplus, P.A.; Pereira, C.B.; Williams, D.E. C-terminal truncation of rabbit flavin-containing monooxygenase isoform 2 enhances solubility (2006), Arch. Biochem. Biophys., 450, 149-156.
[Cashman 2005] Cashman, J.R. Some distinctions between flavin-containing and cytochrome P450 monooxygenases (2005), Biochem. Biophys. Res. Commun., 338, 599-604.
[Moore 2005] Moore, I.F.; Hughes, D.W.; Wright, G.D. Tigecycline is modified by the flavin-dependent monooxygenase TetX (2005), Biochemistry, 44, 11829-11835.
[Rasooly 2007] Rasooly, R.; Kelley, D.S.; Greg, J.; Mackey, B.E. Dietary trans 10, cis 12-conjugated linoleic acid reduces the expression of fatty acid oxidation and drug detoxification enzymes in mouse liver (2007), Br. J. Nutr., 97, 58-66.
[Demirdoegen 2005] Demirdoegen, B.C.; Adali, O. Characterization and modulation by drugs of sheep liver microsomal flavin monooxygenase activity (2005), Cell Biochem. Funct., 23, 245-251.
[Borbas 2006b] Borbas, T.; Benko, B.; Dalmadi, B.; Szabo, I.; Tihanyi, K. Insulin in flavin-containing monooxygenase regulation. Flavin-containing monooxygenase and cytochrome P450 activities in experimental diabetes (2006), Eur. J. Pharm. Sci., 28, 51-58.
[Krueger 2005] Krueger, S.K.; Williams, D.E. Mammalian flavin-containing monooxygenases: structure/function, genetic polymorphisms and role in drug metabolism (2005), Pharmacol. Ther., 106, 357-387.
[Eswaramoorthy 2006] Eswaramoorthy, S.; Bonanno, J.B.; Burley, S.K.; Swaminathan, S. Mechanism of action of a flavin-containing monooxygenase (2006), Proc. Natl. Acad. Sci. USA, 103, 9832-9837.
[Yeung 2007] Yeung, C.K.; Adman, E.T.; Rettie, A.E. Functional characterization of genetic variants of human FMO3 associated with trimethylaminuria (2007), Arch. Biochem. Biophys., 464, 251-259.
[Siddens 2008] Siddens, L.K.; Henderson, M.C.; Vandyke, J.E.; Williams, D.E.; Krueger, S.K. Characterization of mouse flavin-containing monooxygenase transcript levels in lung and liver, and activity of expressed isoforms (2008), Biochem. Pharmacol., 75, 570-579.
[Phillips 2007a] Phillips, I.R.; Francois, A.A.; Shephard, E.A. The flavin-containing monooxygenases (FMOs): genetic variation and its consequences for the metabolism of therapeutic drugs (2007), Curr. Pharmacogenomics, 5, 292-313.
[Kousba 2007] Kousba, A.; Soll, R.; Yee, S.; Martin, M. Cyclic conversion of the novel Src kinase inhibitor [7-(2,6-dichloro-phenyl)-5-methyl-benzo[1,2,4]triazin-3-yl]-[4-(2-pyrrolidin-1-yl-ethoxy)-phenyl]-amine (TG100435) and Its N-oxide metabolite by flavin-containing monoxygenases and cytochrome P450 reduct (2007), Drug Metab. Dispos., 35, 2242-2251.
[Yanni 2008] Yanni, S.B.; Annaert, P.P.; Augustijns, P.; Bridges, A.; Gao, Y.; Benjamin, D.K.; Thakker, D.R. Role of flavin-containing monooxygenase in oxidative metabolism of voriconazole by human liver microsomes (2008), Drug Metab. Dispos., 36, 1119-1125.
[Zhang 2007] Zhang, J.; Cerny, M.A.; Lawson, M.; Mosadeghi, R.; Cashman, J.R. Functional activity of the mouse flavin-containing monooxygenase forms 1, 3, and 5 (2007), J. Biochem. Mol. Toxicol., 21, 206-215.
[Alfieri 2008] Alfieri, A.; Malito, E.; Orru, R.; Fraaije, M.W.; Mattevi, A. Revealing the moonlighting role of NADP in the structure of a flavin-containing monooxygenase (2008), Proc. Natl. Acad. Sci. USA, 105, 6572-6577.
[Phillips 2008] Phillips, I.R.; Shephard, E.A. Flavin-containing monooxygenases: mutations, disease and drug response (2008), Trends Pharmacol. Sci., 29, 294-301.
[Mitchell 2008] Mitchell, S. Flavin mono-oxygenase (FMO) - The other oxidase (2008), Curr. Drug Metab., 9, 280-284.
[Novick 2008] Novick, R.M.; Elfarra, A.A. Purification and characterization of flavin-containing monooxygenase isoform 3 from rat kidney microsomes (2008), Drug Metab. Dispos., 36, 2468-2474.
[Francois 2009] Francois, A.A.; Nishida, C.R.; de Montellano, P.R.; Phillips, I.R.; Shephard, E.A. Human flavin-containing monooxygenase 2.1 catalyzes oxygenation of the antitubercular drugs thiacetazone and ethionamide (2009), Drug Metab. Dispos., 37, 178-186.
[Krueger 2009] Krueger, S.K.; Henderson, M.C.; Siddens, L.K.; VanDyke, J.E.; Benninghoff, A.D.; Karplus, P.A.; Furnes, B.; Schlenk, D.; Williams, D.E. Characterization of sulfoxygenation and structural implications of human flavin-containing monooxygenase isoform 2 (FMO2.1) variants S195L and N413K (2009), Drug Metab. Dispos., 37, 1785-1791.
[Lickteig 2009] Lickteig, A.J.; Riley, R.; Melton, R.J.; Reitz, B.A.; Fischer, H.D.; Stevens, J.C. Expression and characterization of functional dog flavin-containing monooxygenase 3 (2009), Drug Metab. Dispos., 37, 1987-1990.
[Hai 2009] Hai, X.; Adams, E.; Hoogmartens, J.; Van Schepdael, A. Enantioselective in-line and off-line CE methods for the kinetic study on cimetidine and its chiral metabolites with reference to flavin-containing monooxygenase genetic isoforms (2009), Electrophoresis, 30, 1248-1257.
[Gao 2009] Gao, Q.; Gao, F.; Wang, R.; Zhang, J. Molecular cloning, expression, and polyclonal antibody production of a novel flavin-containing monooxygenase from Thellungiella halophila (2009), Plant Mol. Biol. Rep., 27, 94-101.
[Henderson 2008] Henderson, M.C.; Siddens, L.K.; Morre, J.T.; Krueger, S.K.; Williams, D.E. Metabolism of the anti-tuberculosis drug ethionamide by mouse and human FMO1, FMO2 and FMO3 and mouse and human lung microsomes (2008), Toxicol. Appl. Pharmacol., 233, 420-427.
[Aktas 2009] Aktas, D.; Can Demirdögen, B.; Adali, O. Metabolism of methimazole by bovine liver microsomal flavine monooxygenase: modulation by imipramine and chlorpromazine, comparison with sheep enzyme (2009), Turk. J. Biochem., 34, 44-50.
[Lee 2009] Lee, S.K.; Kang, M.J.; Jin, C.; In, M.K.; Kim, D.H.; Yoo, H.H. Flavin-containing monooxygenase 1-catalysed N,N-dimethylamphetamine N-oxidation (2009), Xenobiotica, 39, 680-686.
[Castrignano 2010] Castrignano, S.; Sadeghi, S.J.; Gilardi, G. Electro-catalysis by immobilised human flavin-containing monooxygenase isoform 3 (hFMO3) (2010), Anal. Bioanal. Chem., 398, 1403-1409.
[Reddy 2010] Reddy, R.R.; Ralph, E.C.; Motika, M.S.; Zhang, J.; Cashman, J.R. Characterization of human flavin-containing monooxygenase (FMO) 3 and FMO5 expressed as maltose-binding protein fusions (2010), Drug Metab. Dispos., 38, 2239-2245.
[Capolongo 2010] Capolongo, F.; Santi, A.; Anfossi, P.; Montesissa, C. Benzydamine as a useful substrate of hepatic flavin-containing monooxygenase activity in veterinary species (2010), J. Vet. Pharmacol. Ther., 33, 341-346.
[Rioz-Martinez 2011] Rioz-Martinez, A.; Kopacz, M.; de Gonzalo, G.; Torres Pazmino, D.E.; Gotor, V.; Fraaije, M.W. Exploring the biocatalytic scope of a bacterial flavin-containing monooxygenase (2011), Org. Biomol. Chem., 9, 1337-1341.
[Celius 2010] Celius, T.; Pansoy, A.; Matthews, J.; Okey, A.B.; Henderson, M.C.; Krueger, S.K.; Williams, D.E. Flavin-containing monooxygenase-3: induction by 3-methylcholanthrene and complex regulation by xenobiotic chemicals in hepatoma cells and mouse liver (2010), Toxicol. Appl. Pharmacol., 247, 60-69.
[Lang 1998] Lang, D.H.; Yeung, C.K.; Peter, R.M.; Ibarra, C.; Gasser, R.; Itagaki, K.; Philpot, R.M.; Rettie, A.E. Isoform specificity of trimethylamine N-oxygenation by human flavin-containing monooxygenase (FMO) and P450 enzymes: selective catalysis by FMO3 (1998), Biochem. Pharmacol., 56, 1005-1012.
[Fedejko-Kap 2011] Fedejko-Kap, B.; Niemira, M.; Radominska-Pandya, A.; Mazerska, Z. Flavin monooxygenases, FMO1 and FMO3, not cytochrome P450 isoenzymes, contribute to metabolism of anti-tumour triazoloacridinone, C-1305, in liver microsomes and HepG2 cells (2011), Xenobiotica, 41, 1044-1055.
[Cho 2011] Cho, H.J.; Cho, H.Y.; Kim, K.J.; Kim, M.H.; Kim, S.W.; Kang, B.S. Structural and functional analysis of bacterial flavin-containing monooxygenase reveals its ping-pong-type reaction mechanism (2011), J. Struct. Biol., 175, 39-48.
[Huang 2017] Huang, L.; Romero, E.; Ressmann, A.; Rudroff, F.; Hollmann, F.; Fraaije, M.; Kara, S. Nicotinamide adenine dinucleotide-dependent redox-neutral convergent cascade for lactonizations with type II flavin-containing monooxygenase (2017), Adv. Synth. Catal., 359, 2142-2148 .
[Catucci 2017] Catucci, G.; Polignano, I.; Cusumano, D.; Medana, C.; Gilardi, G.; Sadeghi, S.J. Identification of human flavin-containing monooxygenase 3 substrates by a colorimetric screening assay (2017), Anal. Biochem., 522, 46-52 .
[Huijbers 2014] Huijbers, M.; Montersino, S.; Westphal, A.; Tischler, D.; Van Berkel, W. Flavin dependent monooxygenases (2014), Arch. Biochem. Biophys., 544, 2-17 .
[Siddens 2014] Siddens, L.K.; Krueger, S.K.; Henderson, M.C.; Williams, D.E. Mammalian flavin-containing monooxygenase (FMO) as a source of hydrogen peroxide (2014), Biochem. Pharmacol., 89, 141-147 .
[Ameria 2015] Ameria, S.P.; Jung, H.S.; Kim, H.S.; Han, S.S.; Kim, H.S.; Lee, J.H. Characterization of a flavin-containing monooxygenase from Corynebacterium glutamicum and its application to production of indigo and indirubin (2015), Biotechnol. Lett., 37, 1637-1644 .
[Saraav 2017] Saraav, I.; Pandey, K.; Misra, R.; Singh, S.; Sharma, M.; Sharma, S. Characterization of MymA protein as a flavin-containing monooxygenase and as a target of isoniazid (2017), Chem. Biol. Drug Des., 89, 152-160 .
[Phillips 2007b] Phillips, I.R.; Francois, A.A.; Shephard, E.A. The flavin-containing monooxygenases (FMOs) genetic variation and its consequences for the metabolism of therapeutic drugs (2007), Curr. Pharmacogenomics, 5, 292-313 .
[Uehara 2015] Uehara, S.; Uno, Y.; Inoue, T.; Murayama, N.; Shimizu, M.; Sasaki, E.; Yamazaki, H. Activation and deactivation of 1-methyl-4-phenyl-1,2,3,6-tetrahydropyridine by cytochrome P450 enzymes and flavin-containing monooxygenases in common marmosets (Callithrix jacchus) (2015), Drug Metab. Dispos., 43, 735-742 .
[Fennema 2016] Fennema, D.; Phillips, I.R.; Shephard, E.A. Trimethylamine and trimethylamine N-oxide, a flavin-containing monooxygenase 3 (FMO3)-mediated host-microbiome metabolic axis implicated in health and disease (2016), Drug Metab. Dispos., 44, 1839-1850 .
[Tanino 2017] Tanino, T.; Bando, T.; Komada, A.; Nojiri, Y.; Okada, Y.; Ueda, Y.; Sakurai, E. Hepatic flavin-containing monooxygenase 3 enzyme suppressed by type 1 allergy-produced nitric oxide (2017), Drug Metab. Dispos., 45, 1189-1196 .
[Scott 2017] Scott, F.; Gonzalez Malagon, S.G.; OBrien, B.A.; Fennema, D.; Veeravalli, S.; Coveney, C.R.; Phillips, I.R.; Shephard, E.A. Identification of flavin-containing monooxygenase 5 (FMO5) as a regulator of glucose homeostasis and a potential sensor of gut bacteria (2017), Drug Metab. Dispos., 45, 982-989 .
[Taniguchi-Takizawa 2015] Taniguchi-Takizawa, T.; Shimizu, M.; Kume, T.; Yamazaki, H. Benzydamine N-oxygenation as an index for flavin-containing monooxygenase activity and benzydamine N-demethylation by cytochrome P450 enzymes in liver microsomes from rats, dogs, monkeys, and humans (2015), Drug Metab. Pharmacokinet., 30, 64-69 .
[Phillips 2017] Phillips, I.R.; Shephard, E.A. Drug metabolism by flavin-containing monooxygenases of human and mouse (2017), Expert. Opin. Drug Metab. Toxicol., 13, 167-181 .
[Kong 2016] Kong, W.; Li, J.; Yu, Q.; Cang, W.; Xu, R.; Wang, Y.; Ji, W. Two novel flavin-containing monooxygenases involved in biosynthesis of aliphatic glucosinolates (2016), Front. Plant Sci., 7, 1292 .
[Fu 2017] Fu, C.W.; Lin, T.H. Predicting the metabolic sites by flavin-containing monooxygenase on drug molecules using SVM classification on computed quantum mechanics and circular fingerprints molecular descriptors (2017), PLoS ONE, 12, e0169910 .
[El-Serafi 2017] El-Serafi, I.; Terelius, Y.; Abedi-Valugerdi, M.; Naughton, S.; Saghafian, M.; Moshfegh, A.; Mattsson, J.; Potacova, Z.; Hassan, M. Flavin-containing monooxygenase 3 (FMO3) role in busulphan metabolic pathway (2017), PLoS ONE, 12, e0187294 .
[Bortolussi 2021] Bortolussi, S.; Catucci, G.; Gilardi, G.; Sadeghi, S.J. N- and S-oxygenation activity of truncated human flavin-containing monooxygenase 3 and its common polymorphic variants (2021), Arch. Biochem. Biophys., 697, 108663 .
[Catucci 2018] Catucci, G.; Bortolussi, S.; Rampolla, G.; Cusumano, D.; Gilardi, G.; Sadeghi, S.J. Flavin-containing monooxygenase 3 polymorphic variants significantly affect clearance of tamoxifen and clomiphene (2018), Basic Clin. Pharmacol. Toxicol., 123, 687-691 .
[Inoue 2021] Inoue, S.; Morita, R.; Minami, Y. An indigo-producing plant, Polygonum tinctorium, possesses a flavin-containing monooxygenase capable of oxidizing indole (2021), Biochem. Biophys. Res. Commun., 534, 199-205 .
[Cheropkina 2021] Cheropkina, H.; Catucci, G.; Marucco, A.; Fenoglio, I.; Gilardi, G.; Sadeghi, S. Human flavin-containing monooxygenase 1 and its long-sought hydroperoxyflavin intermediate (2021), Biochem. Pharmacol., 193, 114763 .
[Chen 2019] Chen, M.; Guan, B.; Xu, H.; Yu, F.; Zhang, T.; Wu, B. The molecular mechanism regulating diurnal rhythm of flavin-containing monooxygenase 5 in mouse liver (2019), Drug Metab. Dispos., 47, 1333-1342 .
[Veeravalli 2020] Veeravalli, S.; Phillips, I.R.; Freire, R.T.; Varshavi, D.; Everett, J.R.; Shephard, E.A. Flavin-containing monooxygenase 1 catalyzes the production of taurine from hypotaurine (2020), Drug Metab. Dispos., 48, 378-385 .
[Hu 2018] Hu, S.X. Hepatic flavin-containing monooxygenase and aldehyde oxidase activities in male domestic pigs at different ages (2018), Drug Metab. Lett., 12, 125-131 .
[Shimizu 2021] Shimizu, M.; Uehara, S.; Suemizu, H.; Yamazaki, H. In vivo drug interactions of itopride and trimethylamine mediated by flavin-containing monooxygenase 3 in humanized-liver mice (2021), Drug Metab. Pharmacokinet., 37, 100369 .
[Taniguchi-Takizawa 2021] Taniguchi-Takizawa, T.; Kato, N.; Shimizu, M.; Kume, T.; Yamazaki, H. Different substrate elimination rates of model drugs pH-dependently mediated by flavin-containing monooxygenases and cytochromes P450 in human liver microsomes (2021), Drug Metab. Pharmacokinet., 40, 100412 .
[Catucci 2019] Catucci, G.; Gao, C.; Rampolla, G.; Gilardi, G.; Sadeghi, S.J. Uncoupled human flavin-containing monooxygenase 3 releases superoxide radical in addition to hydrogen peroxide (2019), Free Radic. Biol. Med., 145, 250-255 .
[Loncar 2019] Loncar, N.; van Beek, H.L.; Fraaije, M.W. Structure-based redesign of a self-sufficient flavin-containing monooxygenase towards indigo production (2019), Int. J. Mol. Sci., 20, 6148 .
[Kim 2020] Kim, J.; Lee, H.; Roh, Y.J.; Kim, H.U.; Shin, D.; Kim, S.; Son, J.; Lee, A.; Kim, M.; Park, J.; Hwang, S.Y.; Kim, K.; Lee, Y.K.; Jung, H.S.; Hwang, K.Y.; Lee, B.C. Structural and kinetic insights into flavin-containing monooxygenase and calponin-homology domains in human MICAL3 (2020), IUCrJ, 7, 90-99 .
[Matsumoto 2021] Matsumoto, K.; Hasegawa, T.; Ohara, K.; Kamei, T.; Koyanagi, J.; Akimoto, M. Role of human flavin-containing monooxygenase (FMO) 5 in the metabolism of nabumetone Baeyer-Villiger oxidation in the activation of the intermediate metabolite, 3-hydroxy nabumetone, to the active metabolite, 6-methoxy-2-naphthylacetic acid in vitro (2021), Xenobiotica, 51, 155-166 .